Association of Plasma Metabolic Biomarker Sphingosine-1-Phosphate With Cerebral Collateral Circulation in Acute Ischemic Stroke
Association of Plasma Metabolic Biomarker Sphingosine-1-Phosphate With Cerebral Collateral Circulation in Acute Ischemic Stroke. Fang Yu, et al. Front Physiol. 2021;12:720672. PMC8416917, F7

Schematic diagram of sphingolipid metabolism. (A,B) The molecular structure of S1P and SA1P. (C) Model of sphingolipid metabolism: this schematic model depicts the de novo pathway of sphingolipid metabolism. S1PP, sphingosine 1-phosphate phosphatase; SphKs, sphingosine kinases; S1P 1–5, S1P receptors 1–5; SPT, serine palmitoyl transferase; KR, ketosphingosine reductase; CS, ceramide synthase; CD, ceramidase; S1P, sphingosine 1-phosphate; dhS1P, dihydrosphingosine 1-phosphate; DES, dihydroceramide desaturase. Altered metabolites in this study are in red font.
